MNXR135290: 3'-Phosphoadenylylsulfate:heparin-glucosamine 3-O-sulfotransferase

Reaction: adenosine 3',5'-bisphosphate + Heparin-glucosamine 3-O-sulfate = 3'-phosphoadenylyl sulfate + Heparin-glucosamine
Not balanced or not checked.
EC numbers: 2.8.2.23 ([heparan sulfate]-glucosamine 3-sulfotransferase 1)

The same reaction in each source database:
- ModelSEED rxn06572 (3'-Phosphoadenylylsulfate:heparin-glucosamine 3-O-sulfotransferase): 3-phosphoadenylylsulfate + Heparin-glucosamine = Adenosine 3-5-bisphosphate + Heparin-glucosamine 3-O-sulfate
